cosmosporaside C biosynthetic gene cluster (FunBGCs FBGC00674)

Organism: Fusarium tricinctum MPI-SDFR-AT-0068
Core enzymes: PT (DMATS)

Genes, in cluster order
- Ft-cosF (BKA59DRAFT_526878; KAH7245301.1; 511 aa, -): glycosyltransferase Ft-CosF
- Ft-cosE (BKA59DRAFT_544617; KAH7245300.1; 500 aa, +): acetyltransferase Ft-CosE
- Ft-cosA (BKA59DRAFT_544616; KAH7245299.1; 298 aa, -): UbiA-like prenyltransferase Ft-CosA
- Ft-cosB (BKA59DRAFT_170974; KAH7245298.1; 531 aa, +): cytochrome P450 monooxygenase Ft-CosB
- Ft-cosC (BKA59DRAFT_170987; KAH7245297.1; 328 aa, -): alpha/beta hydrolase Ft-CosC
- Ft-cosD (BKA59DRAFT_475646; KAH7245296.1; 443 aa, +): DMATS-type prenyltransferase Ft-CosD

References: PMID 37647109, doi:10.1002/anie.202308887